# 5,8-Dihydroxypsoralen <=> 5-Hydroxyxanthotoxin
KEGG reaction R12890

Equation
5,8-Dihydroxypsoralen <=> 5-Hydroxyxanthotoxin

Compounds
  5-Hydroxyxanthotoxin (C02951, C12H8O5)
  5,8-Dihydroxypsoralen (C22444, C11H6O5)
